NAE1: innate immunity interactions
Curated in InnateDB. Organism: Homo sapiens.

NAE1 interacts with NEDD8 (physical association). affinity chromatography technology, PMID 16620772; affinity chromatography technology, PMID 18274552; affinity chromatography technology, PMID 21145461; affinity chromatography technology, PMID 16503656; anti tag coimmunoprecipitation, epithelial cell, embryonic kidney cell line, PMID 21145461; affinity chromatography technology, PMID 24654937
ZBTB44 interacts with NAE1 (physical association). anti bait coimmunoprecipitation, epithelial cell, embryonic kidney cell line, PMID 26186194